Olfr881 (MGI:MGI:3030715)
GO-CAM causal activity model. Organism: Mus musculus.

Annotated activities:
- Or8b35 acts causally upstream of or within G protein-coupled receptor signaling pathway [PMID 14611657]
- Or8b35 acts causally upstream of or within sensory perception of smell [PMID 14611657]
- Or8b35 has olfactory receptor activity [PMID 14611657]
Other statements:
- Or8b35 (located in membrane) [PMID 14611657]